Protein lipoylation via endogenous pathway in Prochlorococcus marinus (strain MIT 9313)

Class: Protein modification

Sub-pathway: protein N(6)-(lipoyl)lysine from octanoyl-[acyl-carrier-protein]
Step 1 of 2: Octanoyltransferase, gene lipB (PMT_0214), UniProt Q7V8V9, EC 2.3.1.181
  octanoyl-[ACP] + L-lysyl-[protein] = N(6)-octanoyl-L-lysyl-[protein] + holo-[ACP] + H(+) [RHEA:17665]
  Location: Cytoplasm
  Function: Catalyzes the transfer of endogenously produced octanoic acid from octanoyl-acyl-carrier-protein onto the lipoyl domains of lipoate-dependent enzymes. Lipoyl-ACP can also act as a substrate although octanoyl-ACP is likely to be the physiological substrate.
  Evidence for the pathway: by sequence model
Step 2 of 2: Lipoyl synthase 1, gene lipA1 (PMT_1775), UniProt Q7V507, EC 2.8.1.8
  [[Fe-S] cluster scaffold protein carrying a second [4Fe-4S](2+) cluster] + N(6)-octanoyl-L-lysyl-[protein] + 2 oxidized [2Fe-2S]-[ferredoxin] + 2 S-adenosyl-L-methionine + 4 H(+) = [[Fe-S] cluster scaffold protein] + N(6)-[(R)-dihydrolipoyl]-L-lysyl-[protein] + 4 Fe(3+) + 2 hydrogen sulfide + 2 5'-deoxyadenosine + 2 L-methionine + 2 reduced [2Fe-2S]-[ferredoxin] [RHEA:16585]
  Cofactors: [4Fe-4S] cluster
  Location: Cytoplasm
  Evidence for the pathway: by sequence model
Step 2 of 2: Lipoyl synthase 2, gene lipA2 (PMT_1076), UniProt Q7V6S0, EC 2.8.1.8
  [[Fe-S] cluster scaffold protein carrying a second [4Fe-4S](2+) cluster] + N(6)-octanoyl-L-lysyl-[protein] + 2 oxidized [2Fe-2S]-[ferredoxin] + 2 S-adenosyl-L-methionine + 4 H(+) = [[Fe-S] cluster scaffold protein] + N(6)-[(R)-dihydrolipoyl]-L-lysyl-[protein] + 4 Fe(3+) + 2 hydrogen sulfide + 2 5'-deoxyadenosine + 2 L-methionine + 2 reduced [2Fe-2S]-[ferredoxin] [RHEA:16585]
  Cofactors: [4Fe-4S] cluster
  Location: Cytoplasm
  Function: Catalyzes the radical-mediated insertion of two sulfur atoms into the C-6 and C-8 positions of the octanoyl moiety bound to the lipoyl domains of lipoate-dependent enzymes, thereby converting the octanoylated domains into lipoylated derivatives.
  Evidence for the pathway: by sequence model
